Comparative Transcriptome Analysis Reveals the Underlying Response Mechanism to Salt Stress in Maize Seedling Roots
Comparative Transcriptome Analysis Reveals the Underlying Response Mechanism to Salt Stress in Maize Seedling Roots. Chen Zhang, et al. Metabolites. 2023 Nov;13(11). PMC10673138, F7

Two signaling pathways in MAPK signaling pathway–plant in maize roots

Candidate Homo sapiens genes, from OCR of the figure and alias matching: SFRP4, MAP3K1, MAP2K2, RPL12, RSL1D1, IGKV1-5, RPL32, MAP2K3
